3-Dehydro-2-deoxyecdysone (cpd16285) in ModelSEED biochemistry

formula C27H42O5, charge 0, mass 446.0; SMILES C[C@H]([C@H](O)CCC(C)(C)O)[C@H]1CC[C@@]2(O)C3=CC(=O)[C@@H]4CC(=O)CC[C@]4(C)[C@H]3CC[C@]12C; InChIKey PDQPHVPWJVSDEA-IHTFJKPZSA-N

KEGG C16497; MetaCyc CPD-15506

Formed in:
- 2,22-Dideoxy-3-dehydroecdysone => 3-Dehydro-2-deoxyecdysone (rxn11524)
- O2 + 2 H+ + 2,22-Dideoxy-3-dehydroecdysone + 2 Reduced-adrenal-ferredoxins <=> H2O + 3-Dehydro-2-deoxyecdysone + 2 Oxidized-adrenal-ferredoxins (rxn44146, EC 1.14.15.M6)
Consumed in:
- 3-Dehydro-2-deoxyecdysone => 3-Dehydroecdysone (rxn11525)
- O2 + 2 H+ + 3-Dehydro-2-deoxyecdysone + 2 Reduced-adrenal-ferredoxins <=> H2O + 3-Dehydroecdysone + 2 Oxidized-adrenal-ferredoxins (rxn43274)